Lactate: a major and crucial player in normal function of both muscle and brain
Lactate: a major and crucial player in normal function of both muscle and brain. Avital Schurr. J Physiol. 2008 Jun 1;586(Pt 11):2665-2666. PMC2536584, F1

A schematic illustration of the brain glycolytic pathway under aerobic conditions in which glucose is broken down to the glycolytic end-product lactate. Lactate, in turn, becomes the mitochondrial substrate, via its conversion to pyruvate, for the tricarboxylic acid cycle. At maximal work load, as measured in the study of Larsen et al. (2008) most of the lactate that is utilized by brain mitochondria is muscular in origin and thus exogenous. Under resting conditions, most of the lactate used by brain mitochondria originates from glucose that is metabolized glycolytically in neurons and glia.

Candidate Homo sapiens genes, from OCR of the figure and alias matching: LDHC
